Mannitol dehydrogenase DSF1 (DSF1, YEL070W, UniProt P39941); also called Deletion suppressor of MPT5 mutation protein 1

Organism: Saccharomyces cerevisiae S288C
EC: 1.1.1.67
General function: Involved in oxidoreductase activity

Metabolites
NAD; NADH; NAD(+); D-Fructose; D-mannitol

Gene Ontology
Function: binding; oxidoreductase activity; cofactor binding; coenzyme binding; catalytic activity
Process: oxidation reduction; metabolic process

References
PMID 9169868, PMID 8904342, PMID 14562106, PMID 9169873, PMID 16328373